Recon3D: Glycolysis/gluconeogenesis
Organism: Homo sapiens
42 reactions and 79 genes.

reaction | equation | compartment | EC | gene rule | PMID
ALCD2y: Alcohol dehydrogenase (ethanol, NADP) | Ethanol + NADP+ -> Acetaldehyde + H+ + NADPH | cytosol | 1.1.1.71, 1.1.1.21, 1.1.1.2, 1.1.1.1, 1.1.1.184 | AKR1A1 or AKR1A1 | -
ALDD2y: Aldehyde dehydrogenase (acetaldehyde, NADP) | Acetaldehyde + H2O + NADP+ -> Acetate + 2 H+ + NADPH | cytosol | 1.2.1.4, 1.2.1.-, 1.2.1.5 | ALDH9A1 or ALDH3B1 or ALDH3A1 or ALDH1A2 or ALDH1A2 or ALDH3B2 or ALDH1A2 or ALDH3A2 or ALDH1B1 | -
ACS: Acetyl-CoA synthetase | Acetate + ATP + CoA -> Acetyl-CoA + AMP + Diphosphate | cytosol | 6.2.1.1 | AACS or ACSS2 or ACSS2 | -
ALDD2x: Aldehyde dehydrogenase (acetaldehyde, NAD) | Acetaldehyde + H2O + NAD+ -> Acetate + 2 H+ + NADH | cytosol | 1.2.1.3, 1.2.1.5 | ALDH3A1 or ALDH7A1 or ALDH1A2 or ALDH3A2 or ALDH3B2 or ALDH1A2 or ALDH3B1 or ALDH1A1 or ALDH1A2 or ALDH9A1 or ALDH1A3 or ALDH1B1 | -
ALDD2xm: Aldehyde dehydrogenase  acetylaldehyde  NAD   mitochondrial | Acetaldehyde + H2O + NAD+ -> Acetate + 2 H+ + NADH | mitochondria | 1.2.1.3, 1.2.1.5 | ALDH1B1 or ALDH2 | -
ACSm: Acetyl CoA synthetase | Acetate + ATP + CoA -> Acetyl-CoA + AMP + Diphosphate | mitochondria | 6.2.1.1 | ACSS1 | -
PDHm: Pyruvate dehydrogenase | CoA + NAD+ + Pyruvate -> Acetyl-CoA + CO2 + NADH | mitochondria | 1.8.1.4, 1.2.1.51, 1.2.4.1, 2.3.1.12 | ((DLD and PDHX) and (PDHA2 and PDHB) and DLAT) or ((DLD and PDHX) and (PDHA1 and PDHB) and DLAT) | -
r0202: Sn-Glycerol-3-phosphate:NAD+ 2-oxidoreductase Glycerophospholipid metabolism EC:1.1.1.8 | Glycerol 3-phosphate + NAD+ <-> Dihydroxyacetone phosphate + H+ + NADH | peroxisome/glyoxysome | 1.1.1.8, 1.1.1.94 | GPD1 | -
r0354: Glycolysis / Glyconeogenesis EC:2.7.1.1 | D-Glucose + ITP -> D-Glucose 6-phosphate + H+ + IDP | cytosol | 2.7.1.1 | GCK or HK1 or HK2 or HK3 | -
PGMT: Phosphoglucomutase | D-Glucose 1-phosphate <-> D-Glucose 6-phosphate | cytosol | 5.4.2.2, 5.4.2.8, 5.4.2.5 | PGM1 or PGM2 | -
HMR_7748: Alpha-D-Glucose 6-Phosphate Ketol-Isomerase | Beta-D-Glucose-6-Phosphate <-> D-Glucose 6-phosphate | cytosol | - | GPI | -
PGI: Glucose-6-phosphate isomerase | D-Glucose 6-phosphate <-> D-Fructose 6-phosphate | cytosol | 5.3.1.9 | GPI | -
PFK: Phosphofructokinase | ATP + D-Fructose 6-phosphate -> ADP + D-Fructose 1,6-bisphosphate + H+ | cytosol | 2.7.1.11 | PFKP or PFKL or (PFKP and PFKL) or (PFKP and PFKM) or PFKM or (PFKP and PFKL) or PFKL or (PFKL and PFKM) or (PFKM and PFKL) | -
FBA: Fructose-bisphosphate aldolase | D-Fructose 1,6-bisphosphate <-> Dihydroxyacetone phosphate + Glyceraldehyde 3-phosphate | cytosol | 4.1.2.13 | ALDOA or ALDOA or ALDOA or ALDOC or ALDOB | -
TPI: Triose-phosphate isomerase | Dihydroxyacetone phosphate <-> Glyceraldehyde 3-phosphate | cytosol | 5.3.1.1 | TPI1 or TPI1P2 | -
GAPD: Glyceraldehyde-3-phosphate dehydrogenase | Glyceraldehyde 3-phosphate + NAD+ + Phosphate <-> 3-Phospho-D-glyceroyl phosphate + H+ + NADH | cytosol | 1.2.1.12, 1.2.1.59 | GAPDH or GAPDHS | -
ACYP: Acylphosphatase | 3-Phospho-D-glyceroyl phosphate + H2O -> 3-Phospho-D-glycerate + H+ + Phosphate | cytosol | 3.6.1.7 | RWDD2A or ACYP2 or ACYP1 or ACYP1 | -
PGM: Phosphoglycerate mutase | D-Glycerate 2-phosphate <-> 3-Phospho-D-glycerate | cytosol | 5.4.2.1, 5.4.2.11, 5.4.2.12 | BPGM or PGAM1 or PGAM2 or PGAM2 or BPGM | -
PGK: Phosphoglycerate kinase | 3-Phospho-D-glycerate + ATP <-> 3-Phospho-D-glyceroyl phosphate + ADP | cytosol | 2.7.2.3 | PGK1 or MIA3 or PGK2 | -
DPGM: Diphosphoglyceromutase | 3-Phospho-D-glyceroyl phosphate <-> 2 3 Disphospho D glycerate + H+ | cytosol | 5.4.2.4 | BPGM or PGAM1 or PGAM2 or PGAM2 or BPGM | -
DPGase: Diphosphoglycerate phosphatase | 2 3 Disphospho D glycerate + H2O -> 3-Phospho-D-glycerate + Phosphate | cytosol | - | BPGM or PGAM1 or PGAM2 or PGAM2 or BPGM | -
FBP: Fructose-bisphosphatase | D-Fructose 1,6-bisphosphate + H2O -> D-Fructose 6-phosphate + Phosphate | cytosol | 3.1.3.11 | FBP1 or FBP2 | -
HMR_7749: Beta-D-Glucose 6-Phosphate Ketol-Isomerase | Beta-D-Glucose-6-Phosphate <-> D-Fructose 6-phosphate | cytosol | - | GPI | -
ALCD2x: Alcohol dehydrogenase (ethanol) | Ethanol + NAD+ -> Acetaldehyde + H+ + NADH | cytosol | 1.1.1.71, 1.1.1.1 | (ADH1B and ADH1C) or ADHFE1 or (ADH1B and ADH1A) or ADH4 or ADH6 or PTGR3 or ADH1C or ADH1A or ADH5 or ADH1B or ADH1C or PTGR3 or ADH7 or (ADH1C and ADH1A) | -
CAT2p: Catalase A, peroxisomal (ethanol) | Ethanol + Hydrogen peroxide -> Acetaldehyde + 2 H2O | peroxisome/glyoxysome | 1.11.1.6 | CAT | -
ETOHMO: Ethanol monooxygenase | Ethanol + H+ + NADPH + O2 -> Acetaldehyde + 2 H2O + NADP+ | cytosol | - | CYP2E1 | -
ENO: Enolase | D-Glycerate 2-phosphate <-> H2O + Phosphoenolpyruvate | cytosol | 4.2.1.11 | ENO1 or ENO3 or ENO3 or ENO2 | -
PYK2: Pyruvate kinase(2) | H+ + Phosphoenolpyruvate + UDP -> Pyruvate + UTP | cytosol | 2.7.1.40 | PKLR | -
LDH_L: L-lactate dehydrogenase | L-Lactate + NAD+ <-> H+ + NADH + Pyruvate | cytosol | 1.1.1.27 | (LDHB and LDHA) or LDHAL6A or LDHC or LDHA or LDHC or UEVLD or LDHB or LDHAL6B | -
PYK: Pyruvate kinase | ADP + H+ + Phosphoenolpyruvate -> ATP + Pyruvate | cytosol | 2.7.1.40 | PKM or PKLR or PKM or PKLR or PKM | -
PYK3: Pyruvate kinase(3) | GDP + H+ + Phosphoenolpyruvate -> GTP + Pyruvate | cytosol | 2.7.1.40 | PKLR | -
PYK4: Pyruvate kinase(4) | CDP + H+ + Phosphoenolpyruvate -> CTP + Pyruvate | cytosol | 2.7.1.40 | PKLR | -
r0280: DATP:pyruvate O2-phosphotransferase Purine metabolism EC:2.7.1.40 | DADP + H+ + Phosphoenolpyruvate -> DATP + Pyruvate | cytosol | 2.7.1.40 | PKLR | -
r0355: Glycolysis / Glyconeogenesis EC:2.7.1.1 | DATP + D-Glucose -> DADP + D-Glucose 6-phosphate + H+ | cytosol | 2.7.1.1, 2.7.1.2 | GCK or HK1 or HK2 or HK3 | -
AGPOP: DGTP:pyruvate 2-O-phosphotransferase, cytosol | DGDP + H+ + Phosphoenolpyruvate -> DGTP + Pyruvate | cytosol | 2.7.1.40 | PKLR | -
HEX1: Hexokinase (D-glucose:ATP) | ATP + D-Glucose -> ADP + D-Glucose 6-phosphate + H+ | cytosol | 2.7.1.1, 2.7.1.2 | HK1 or HKDC1 or GCK or HK1 or HK2 or GCK or HK1 or GCK or HK1 or HK3 or HK1 | -
G3PD2m: Glycerol-3-phosphate dehydrogenase (FAD), mitochondrial | FAD [mitochondria] + Glycerol 3-phosphate [cytosol] -> Dihydroxyacetone phosphate [cytosol] + FADH2 [mitochondria] | several | 1.1.99.5 | GPD2 | -
PEPCK_re: Phosphoenolpyruvate carboxykinase (GTP) | GTP + Oxaloacetate -> CO2 + GDP + Phosphoenolpyruvate | cytosol | 4.1.1.32 | PCK1 | -
PEPCKm: Phosphoenolpyruvate carboxykinase (GTP) | GTP + Oxaloacetate -> CO2 + GDP + Phosphoenolpyruvate | mitochondria | 4.1.1.32 | PCK2 or PCK1 | -
r0173: (S)-Lactate:NAD+ oxidoreductase Glycolysis / Gluconeogenesis / Pyruvate metabolism EC:1.1.1.27 | L-Lactate + NAD+ <-> H+ + NADH + Pyruvate | peroxisome/glyoxysome | 1.1.1.27 | LDHB or LDHA or LDHC | -
CBPPer: Carbamoyl phosphate phosphotransferase, endoplasmic reticulum | Carbamoyl phosphate + D-Glucose + H+ -> CO2 + D-Glucose 6-phosphate + Ammonium | endoplasmic reticulum | - | G6PC1 or G6PC2 or G6PC3 | -
G6PPer: Glucose-6-phosphate phosphatase, edoplasmic reticular | D-Glucose 6-phosphate + H2O -> D-Glucose + Phosphate | endoplasmic reticulum | 3.1.3.9, 3.1.3.58 | G6PC2 or G6PC1 or G6PC3 | -